AGK2 compound
Rattus norvegicus, Comparative Toxicogenomics Database, MeSH C521855

AGK2 compound results in decreased expression of protein:
- Il6 (PMID 39400930)

Interactions in context:
- AGK2 compound inhibits the reaction [Galactose results in increased expression of CTNNB1 mRNA] (PMID 39400930)
- AGK2 compound inhibits the reaction [Galactose results in increased expression of IL1B protein] (PMID 39400930)
- AGK2 compound inhibits the reaction [Galactose results in increased expression of SIRT2 protein] (PMID 39400930)
- AGK2 compound inhibits the reaction [Galactose results in increased expression of TGFB1 mRNA] (PMID 39400930)
